Synechococcus elongatus PCC 7942: enzymatic reactions outside pathways, EC 3.1

Source: SynelCyc

Reactions:
- a tRNA precursor + H2O => a tRNA + a nucleoside 5'-monophosphate (EC 3.1.13.5; 3.1.13.5-RXN)
   enzyme: ribonuclease D, encoded by rnd (SYNPCC7942_0678)
- 1D-myo-inositol 2-monophosphate + H2O => myo-inositol + phosphate (EC 3.1.3.25; RXN-7253)
   enzyme: myo-inositol-1(or 4)-monophosphatase, encoded by suhB (SYNPCC7942_2582)
- (R)-S-lactoylglutathione + H2O => H+ + glutathione + (R)-lactate (EC 3.1.2.6; GLYOXII-RXN)
   enzyme: Hydroxyacylglutathione hydrolase, encoded by gloB (SYNPCC7942_1403)
- a deoxyribonucleic acid + H2O => a deoxyribonucleic acid + a nucleoside 5'-monophosphate (EC 3.1.11.2; 3.1.11.2-RXN)
   enzyme: exodeoxyribonuclease III exodeoxyribonuclease III (xth), encoded by xth (SYNPCC7942_2607)
- 1D-myo-inositol 5-monophosphate + H2O => myo-inositol + phosphate (EC 3.1.3.25; RXN-10953)
   enzyme: myo-inositol-1(or 4)-monophosphatase, encoded by suhB (SYNPCC7942_2582)
- a carboxylic ester + H2O => an alcohol + a carboxylate + H+ (EC 3.1.1.1; CARBOXYLESTERASE-RXN)
   enzyme: Carboxylesterase, encoded by SYNPCC7942_0458
- mutated tRNA + n H2O => n nucleoside 5'-monophosphate (EC 3.1.13.1; RXN0-6525)
   enzyme: putative ribonuclease II, encoded by SYNPCC7942_1543, rnb2 (SYNPCC7942_1546)
   enzyme: Exoribonuclease II, encoded by rnb1 (SYNPCC7942_1124)
- a deoxyribonucleic acid + n H2O => n nucleoside 5'-monophosphate (EC 3.1.11; RXN0-4961)
   enzyme: DNA polymerase III, epsilon subunit, encoded by dnaQ (SYNPCC7942_0251)
- a ribonucleic acid + H2O => a ribonucleoside 3'-phosphate + a 3' phosphooligonucleotide RNA (EC 3.1.27.1; 3.1.27.1-RXN)
   enzyme: putative ribonuclease II, encoded by rnb2 (SYNPCC7942_1546), SYNPCC7942_1543
- 5-(methylthio)-2,3-dioxopentyl 1-phosphate + H2O => H+ + 1,2-dihydroxy-5-(methylthio)pent-1-en-3-one + phosphate (EC 3.1.3.77; 3.1.3.77-RXN)
   enzyme: 2,3-diketo-5-methylthio-1-phosphopentane phosphatase, encoded by mtnC (SYNPCC7942_1994)
- DNA combined with exogenous DNA to form a recombinational junction + H2O => resolution of recombinational junction formation of two intact strands (EC 3.1.22.4; 3.1.22.4-RXN)
   enzyme: crossover junction endodeoxyribonuclease RuvC, encoded by ruvC (SYNPCC7942_0798)
   enzyme: Holliday junction resolvase YqgF, encoded by yqgF (SYNPCC7942_2398); located in cytosol
- a 9S rRNA + 2 H2O => a 5S rRNA + 2 single-stranded RNA (EC 3.1.26.12; RXN0-6522)
   enzyme: Ribonuclease Z, encoded by rnz (SYNPCC7942_2011)
- H2O + 1D-myo-inositol 1-monophosphate => myo-inositol + phosphate (EC 3.1.3.25; RXN0-5408)
   enzyme: myo-inositol-1(or 4)-monophosphatase, encoded by suhB (SYNPCC7942_2582)
- D-glycero-β-D-manno-heptose 1,7-bisphosphate + H2O => D-glycero-β-D-manno-heptose 1-phosphate + phosphate (EC 3.1.3.82; RXN0-4361)
   enzyme: D,D-heptose 1,7-bisphosphate phosphatase, encoded by rfaE (SYNPCC7942_2339)
- RNase III mRNA processing substrate + 2 H2O => RNase III processing product mRNA + 2 single-stranded RNA (EC 3.1.26.3; 3.1.26.3-RXN)
   enzyme: Ribonuclease III, encoded by rnc2 (SYNPCC7942_2120), rnc1 (SYNPCC7942_1645); located in cytosol
   enzyme: Ribonuclease Z, encoded by rnz (SYNPCC7942_2011)
- S-(2-hydroxyacyl)glutathione + H2O => glutathione + a 2-hydroxy carboxylate (EC 3.1.2.6; RXN-7919)
   enzyme: Hydroxyacylglutathione hydrolase, encoded by gloB (SYNPCC7942_1403)
- a [protein]-L-tyrosine phosphate + H2O => phosphate + a [protein]-L-tyrosine (EC 3.1.3.48; PROTEIN-TYROSINE-PHOSPHATASE-RXN)
   enzyme: protein tyrosine phosphatase, encoded by SYNPCC7942_0063, SYNPCC7942_0463
   enzyme: protein-L-tyrosine phosphatase, encoded by SYNPCC7942_1579
- a single stranded DNA + H2O => a ribonucleoside 5'-monophosphate + a single-stranded oligodeoxyribonucleotide (EC 3.1.11.6; 3.1.11.6-RXN)
   enzyme: exodeoxyribonuclease VII, large subunit, encoded by xseA (SYNPCC7942_0368); located in cytosol
- a [protein]-O-phospho-L-serine + H2O => a [protein]-L-serine + phosphate (EC 3.1.3; RXN-9920)
   enzyme: protein-L-serine phosphatase, encoded by SYNPCC7942_1931, SYNPCC7942_1130, SYNPCC7942_1579, SYNPCC7942_1515
   enzyme: serine phosphatase, encoded by SYNPCC7942_2473
   enzyme: protein serine phosphatase, encoded by SYNPCC7942_0063
- 1D-myo-inositol 6-monophosphate + H2O => myo-inositol + phosphate (EC 3.1.3.25; RXN-10954)
   enzyme: myo-inositol-1(or 4)-monophosphatase, encoded by suhB (SYNPCC7942_2582)
- ethylphosphate + H2O => phosphate + ethanol (EC 3.1.3.1; RXN-8748)
   enzyme: alkaline phosphatase, encoded by phoA (SYNPCC7942_1392); located in periplasm
- a [protein]-O-phospho-L-threonine + H2O => a [protein]-L-threonine + phosphate (EC 3.1.3; RXN-9921)
   enzyme: protein-L-threonine phosphatase, encoded by SYNPCC7942_1579, SYNPCC7942_1515, SYNPCC7942_1931, SYNPCC7942_1130
   enzyme: protein threonine phosphatase, encoded by SYNPCC7942_0063
- a [protein] (L-serine/L-threonine) phosphate + H2O => a [protein]-(L-serine/L-threonine) + phosphate (EC 3.1.3.16; 3.1.3.16-RXN)
   enzyme: dual specificity protein phosphatase, encoded by SYNPCC7942_0063, SYNPCC7942_1579
   enzyme: serine phosphatase, encoded by SYNPCC7942_2473
- an all-trans-retinyl ester + H2O => all-trans-retinol + a long-chain fatty acid + H+ (EC 3.1.1.1; RXN-12575)
   enzyme: Carboxylesterase, encoded by SYNPCC7942_0458
- H2O + cis-dienelactone => H+ + 2-maleylacetate (EC 3.1.1.45; CARBOXYMETHYLENEBUTENOLIDASE-RXN)
   enzyme: Carboxymethylenebutenolidase, encoded by clcD2 (SYNPCC7942_0969), clcD1 (SYNPCC7942_0089)
- a myo-inositol monophosphate + H2O => myo-inositol + phosphate (EC 3.1.3.25; RXN-10949)
   enzyme: myo-inositol-1(or 4)-monophosphatase, encoded by suhB (SYNPCC7942_2582)
- DNA with lesion + H2O => DNA without lesion (EC 3.1.25; RXN0-2621)
   enzyme: excinuclease ABC, C subunit, encoded by uvrC (SYNPCC7942_1945); located in cytosol
- a ribonucleic acid + H2O => a ribonucleoside 3'-phosphate + a 3' phosphooligonucleotide RNA (EC 3.1.27.5; 3.1.27.5-RXN)
   enzyme: Ribonuclease Z, encoded by rnz (SYNPCC7942_2011)
- RNase G degradation substrate mRNA + H2O => 2 single-stranded RNA (EC 3.1.26.12; RXN0-6523)
   enzyme: Ribonuclease Z, encoded by rnz (SYNPCC7942_2011)
- a phosphate monoester + H2O => an alcohol + phosphate (EC 3.1.3.1; ALKAPHOSPHA-RXN)
   enzyme: alkaline phosphatase, encoded by phoA (SYNPCC7942_1392); located in periplasm; evidence: experimental, PMID 1712356
- L(or D)-O-phosphoserine + H2O + H+ => D-or-L-serine + phosphate (EC 3.1.3.3; PSERPHOSPHA-RXN)
   enzyme: serine phosphatase, encoded by SYNPCC7942_2473
- trans-dienelactone + H2O => H+ + 2-maleylacetate (EC 3.1.1.45; RXN-9868)
   enzyme: Carboxymethylenebutenolidase, encoded by clcD2 (SYNPCC7942_0969), clcD1 (SYNPCC7942_0089)
- a RNA-DNA hybrid + n H2O => DNA + n nucleoside 5'-monophosphate (EC 3.1.26.4; 3.1.26.4-RXN)
   enzyme: Ribonuclease, encoded by rnhB (SYNPCC7942_0879); located in cytosol
   enzyme: ribonuclease H, encoded by rnhA (SYNPCC7942_2183); located in cytosol
- methyl (indol-3-yl)acetate + H2O => H+ + indole-3-acetate + methanol (EC 3.1.1.1; RXN-10711)
   enzyme: Carboxylesterase, encoded by SYNPCC7942_0458
- a tRNA precursor + H2O => mature tRNA + a single-stranded oligoribonucleotide (EC 3.1.26.11; 3.1.26.11-RXN)
   enzyme: Ribonuclease Z, encoded by rnz (SYNPCC7942_2011)
- H2O + 2,3-diphospho-D-glycerate => phosphate + 3-phospho-D-glycerate (EC 3.1.3.13; BISPHOSPHOGLYCERATE-PHOSPHATASE-RXN)
   enzyme: phosphoglycerate mutase, encoded by pgam1 (SYNPCC7942_0485), pgam2 (SYNPCC7942_1516), pgam3 (SYNPCC7942_2078)
- RNase II degradation substrate mRNA + n H2O => n nucleoside 5'-monophosphate (EC 3.1.13.1; 3.1.13.1-RXN)
   enzyme: Ribonuclease Z, encoded by rnz (SYNPCC7942_2011)
   enzyme: putative ribonuclease II, encoded by SYNPCC7942_1543
   enzyme: Exoribonuclease II, encoded by rnb1 (SYNPCC7942_1124)
   enzyme: ribonuclease, encoded by rnb2 (SYNPCC7942_1546)
- salicyl-6-hydroxy-2-cyclohexene-on-oyl + H2O => 6-hydroxy-2-cyclohexen-one-carboxylate + salicyl alcohol + H+ (EC 3.1.1.1; RXN-12252)
   enzyme: Carboxylesterase, encoded by SYNPCC7942_0458
- all-trans-retinyl palmitate + H2O => all-trans-retinol + palmitate + H+ (EC 3.1.1.1; 3.1.1.64-RXN)
   enzyme: Carboxylesterase, encoded by SYNPCC7942_0458
- 1-O-methylsalicylate + H2O => H+ + salicylate + methanol (EC 3.1.1.1; RXNQT-4366)
   enzyme: Carboxylesterase, encoded by SYNPCC7942_0458
- 1D-myo-inositol 4-monophosphate + H2O => myo-inositol + phosphate (EC 3.1.3.25; RXN-10952)
   enzyme: myo-inositol-1(or 4)-monophosphatase, encoded by suhB (SYNPCC7942_2582)
- H2O + an N-modified aminoacyl-[tRNA] => an uncharged tRNA + an N-modified amino acid + 2 H+ (EC 3.1.1.29; AMINOCYL-TRNA-HYDROLASE-RXN)
   enzyme: peptidyl-tRNA hydrolase, encoded by pth (SYNPCC7942_0227); located in cytosol
- RNase II poly-A substrate mRNA + n H2O => RNase II substrate with no poly-A tail + n AMP (EC 3.1.13.1; RXN0-6524)
   enzyme: Exoribonuclease II, encoded by rnb1 (SYNPCC7942_1124)
   enzyme: putative ribonuclease II, encoded by SYNPCC7942_1543, rnb2 (SYNPCC7942_1546)
   enzyme: Ribonuclease Z, encoded by rnz (SYNPCC7942_2011)
- (2R)-phospho-3-sulfolactate + H2O => (2R)-3-sulfolactate + phosphate (EC 3.1.3.71; R229-RXN)
   enzyme: 2-phosphosulfolactate phosphatase, encoded by comB (SYNPCC7942_2589)
- a methyl jasmonate + H2O => a jasmonate + methanol + H+ (EC 3.1.1.1; RXN-10767)
   enzyme: Carboxylesterase, encoded by SYNPCC7942_0458
- RNase E mRNA processing substrate + n H2O => RNase E processing product mRNA + n single-stranded RNA (EC 3.1.26.12; RXN0-6521)
   enzyme: Ribonuclease Z, encoded by rnz (SYNPCC7942_2011)
- all-trans-retinyl palmitate + H2O => a retinol + palmitate + H+ (EC 3.1.1.1; RETINYL-PALMITATE-ESTERASE-RXN)
   enzyme: Carboxylesterase, encoded by SYNPCC7942_0458
- RNase E degradation substrate mRNA + n H2O => n single-stranded RNA (EC 3.1.26.12; 3.1.26.12-RXN)
   enzyme: Ribonuclease Z, encoded by rnz (SYNPCC7942_2011)
